Trazodone
Rattus norvegicus, Comparative Toxicogenomics Database, MeSH D014196

Trazodone results in increased expression of protein:
- Htr1a (PMID 1589591)
- Tnnt3 (PMID 29774748)

Trazodone results in decreased expression of protein:
- Htr1a (PMID 12127910)

Interactions in context:
- [SOD2 co-treated with CYP3A4] affects the susceptibility to Trazodone (PMID 19501153)
- Trazodone inhibits the reaction [endotoxin, Escherichia coli results in increased expression of NOS2 protein] (PMID 17637181)
- Trazodone inhibits the reaction [Lipopolysaccharides results in increased expression of NOS2 protein] (PMID 17637181)
- Trazodone inhibits the reaction [endotoxin, Escherichia coli results in increased expression of PTGS2 protein] (PMID 17637181)
- Trazodone inhibits the reaction [Lipopolysaccharides results in increased expression of PTGS2 protein] (PMID 17637181)

Effects on cell and tissue processes:
- Trazodone results in increased cellular response to DNA damage stimulus, in Myocytes, Cardiac (PMID 29774748)
- Trazodone affects glutathione metabolic process, in Heart (PMID 29774748)
- [Trazodone affects glutathione metabolic process] which results in decreased abundance of Glutathione, in Heart (PMID 29774748)
- Trazodone results in increased inflammatory response, in Heart (PMID 29774748)
- Trazodone affects regulation of heart rate, in Heart (PMID 29774748)
